EC 3.4.21.22: coagulation factor IXa (BRENDA) (part 5 of 5)
Reaction: Selective cleavage of Arg-/-Ile bond in factor X to form factor Xa
Variants in Homo sapiens: Y94F/K98T/Y177F/I213V/E219G (about 17fold increased catalytic efficence compared to plasma-derived activated coagulation factor IX, higher clotting activity than wild type FIXa) [Hartmann 2009]; K126A (the mutation dramatically (11fold) reduces supersulfated low molecular weight heparin affinity) [Misenheimer 2010]; K132A (the mutation dramatically (20fold) reduces supersulfated low molecular weight heparin affinity) [Misenheimer 2010]; N129A (the mutation moderately (5fold) reduces supersulfated low molecular weight heparin affinity) [Misenheimer 2010]; N178A (the mutant shows wild type affinity towards supersulfated low molecular weight heparin) [Misenheimer 2010]; R165A (the mutation moderately (5fold) reduces supersulfated low molecular weight heparin affinity) [Misenheimer 2010]; R170A (the mutation slightly (0.5fold) reduces supersulfated low molecular weight heparin affinity) [Misenheimer 2010]; R233A (the mutation dramatically (14fold) reduces supersulfated low molecular weight heparin affinity) [Misenheimer 2010]; an FIXa/FXa chimera in which the 39-loop of the protease is replaced with the corresponding loop of FXa cleaves a FIXa-specific chromogenic substrate with normal catalytic efficiency, however, the mutant exhibits about 5fold enhanced reactivity with antothrombin specifically in the absence of the cofactor, heparin. The FIXa mutant activates factor X with about 4fold decreased kcat and about 2fold decreased Km, although the mutant interacts normally with factor VIIIa [Yang 2010]; Y450C (the mutant shows about 5% activity compared to the wild type enzyme) [Branchini 2013]; Y450F (the mutant shows about 25% activity compared to the wild type enzyme) [Branchini 2013]; Y450S (the mutant shows about 5% activity compared to the wild type enzyme) [Branchini 2013]; K98T (the variant demonstrates a 2fold improvement in kcat/KM value for Pefa9 as compared to the wild type enzyme) [Kristensen 2016]; K98T/R150A/I213V (the mutations result in a 4fold increase in kinetic efficiency compared with the wild type enzyme) [Kristensen 2016]; R150A (the mutation reduces potential autolysis in the 148-loop during production and leads to reduced activity compared to the wild type enzyme) [Kristensen 2016]; R150A/I213V (the variant shows increases in the catalytic efficiency for amidolytic activity when the target substrate is either Pefa9 or Pefa10 with 1.5fold and 1.2fold increases, respectively) [Kristensen 2016]; V16I/I21/V R150A (the variant results in a negligible increase in activity compared with the V16I/R150A variant) [Kristensen 2016]
Variants in Homo sapiens: V16I/K98T/I213V (the mutations result in a 4fold increase in kinetic efficiency compared with the wild type enzyme) [Kristensen 2016]; V16I/K98T/I213V/R150A (the mutations result in a 6fold increase in kinetic efficiency compared with the wild type enzyme) [Kristensen 2016]; V16I/K98T/R150A (the mutant shows enhancements in activity leading to a 2.5fold increased kinetic efficiency compared with the wild type enzyme) [Kristensen 2016]; V16I/K98T/Y177T/I213V (the variant reduces the kinetic efficiency to the 4fold increase that is also observed with the K98T/R150A/I213V variant) [Kristensen 2016]; V16I/R150A (the variant shows no increase in the kcat/KM value for Pefa9 as compared to the wild type enzyme) [Kristensen 2016]; E410A (the mutant shows reduced hydrolytic activity and increased in-vitro clotting activity compared to the wild type enzyme) [Perot 2015]; E410H (the mutant with reduced hydrolytic activity and increased in-vitro clotting activity has 2.5fold enhanced affinity for the cofactor FVIIIa and induces 5.2fold higher thrombin generation compared to the wild type enzyme) [Perot 2015]; E410L (the mutant shows reduced hydrolytic activity and increased in-vitro clotting activity compared to the wild type enzyme) [Perot 2015]; E410N (the mutant shows reduced hydrolytic activity and increased in-vitro clotting activity compared to the wild type enzyme) [Perot 2015]
Subunits in Homo sapiens: dimer (1 * 27000 + 1 * 17000, SDS-PAGE) [Osterud 1978]; dimer 1 * 28000 + 1 * 18000, SDS-PAGE [Yang 2005]; the fully active enzyme consists of a light and a heavy chain held together by a single disulfie bond [Yang 2006]; x * 57000, SDS-PAGE [Hosseini 2010]; x * 56000, SDS-PAGE [Cunha 2011]; x * 6000, SDS-PAGE [Branchini 2013]; x * 65000, SDS-PAGE [Perot 2015]
Molecular weight in Homo sapiens: 17000 Da (1 * 27000 + 1 * 17000, SDS-PAGE) [Osterud 1978]; 27000 Da (1 * 27000 + 1 * 17000, SDS-PAGE) [Osterud 1978]; 44000 Da (non reducing SDS-PAGE) [Osterud 1978]; 18000 1 * 28000 + 1 * 18000, SDS-PAGE [Yang 2005]; 28000 1 * 28000 + 1 * 18000, SDS-PAGE [Yang 2005]; 57000 Da (SDS-PAGE) [Schmidt 2005]; 70000 Da (value about, SDS-PAGE) [Hartmann 2009]; 57000 Da (x * 57000, SDS-PAGE) [Hosseini 2010]; 56000 Da (x * 56000, SDS-PAGE) [Cunha 2011]; 6000 Da (x * 6000, SDS-PAGE) [Branchini 2013]
pH optimum in Homo sapiens: 7.4 (assay at) [Misenheimer 2007]; 8 (assay at) [Neuenschwander 2006]; 7.3-7.4 (assay at) [Scheiflinger 2008]; 7.5 (assay at) [Yang 2006, Gopalakrishna 2006]
Temperature optimum in Homo sapiens: 37 °C (assay at) [London 2006, Scheiflinger 2008, Yang 2006]; 22 °C (assay at room temperature) [Misenheimer 2007, Gopalakrishna 2006]; 25 °C (assay at) [Neuenschwander 2006]
Storage in Homo sapiens: 22°C, recombinant human FIX in soybean seeds, 6 years, no loss of activity [Cunha 2011]
Crystal structure in Homo sapiens: of a recombinant two-domain construct of fIXa in complex with p-benzamidine. The 99-loop on Tyr99 plays a major role in substrate interaction, it may be rearranged in the factor X activation complex [Hopfner 1999]; hanging drop vapor diffusion method, using 0.25 M ammonium acetate, 19.5% (w/v) PEG 3350 [Johnson 2010]; activated mutant K98T, sitting drop vapor diffusion method, using 0.1 M MES (pH 6.5) and 18-24% (w/v) PEG6000 [Kristensen 2016]
Cloning in Homo sapiens: expression in HEK 293 cells [Wilkinson 2002]; expression in HEK293 cells [Yang 2003]; expressed in modified HEK-293 cell line Flp-In-293 [Yang 2005]; expressed in HEK293 cells [Yang 2004, Schmidt 2005]; expressed in human embryonic kidney 293 cell line [Ndonwi 2005]; stable expression of wild-type and mutant enzymes in HEK-293 cells [Misenheimer 2007]; expression of wild-type and mutant enzymes in HEK-293 cells [Neuenschwander 2006, Yang 2006]; expression in CHO cells [Kim 2009]; expression in Escherichia coli BL21 [Zögg 2009]; expressed in Escherichia coli DH5alpha cells [Hosseini 2010]; expressed in HEK-293 cells [Misenheimer 2010]; expressed in Escherichia coli BL21(DE3) cells [Wang 2010a]; expressed in Escherichia coli BL21 Star (DE3) cells [Johnson 2010]; expressed in transgenic seeds of Glycine max [Cunha 2011]; expressed in Escherichia coli NiCo21(DE3) cells [Kristensen 2016]; expressed in Huh-7 cells [Perot 2015]
Purification in Homo sapiens: recombinant factor IXa [Wilkinson 2002]; recombinant wild-type and mutant factor IXa, immunoaffinity chromatography using HPC4 monoclonal antibodies [Yang 2003]; recombinant fIXa [Rohlena 2003]; ion-exchange chromatography [Yang 2005]; ion exchange chromatography on Q-Sepharose [Yang 2004]; gel filtration [Schmidt 2005]; method not mentioned [Ndonwi 2005]; recombinant wild-type and mutant enzymes from HEK-293 cells by anion exchange and heparin affinity chromatography [Neuenschwander 2006]; recombinant wild-type and mutant enzymes from HEK-293 cells by immunoaffinity and anion exchange chromatogaphy [Yang 2006]; combination of anion exchange and affinity/cation exchange chromatography [Hartmann 2009]; Q-Sepharose of column, affinity purification with heparin sepharose, gel filtration [Zögg 2009]; Ni-NTA column chromatography, gel filtration [Wang 2010a]; heparin Sepharose column chromatography and Q Sepharose column chromatography [Johnson 2010]; DEAE-Sepharose column chromatography and HiTrap Q column chromatography [Sullenger 2012]; HiPrep Q column chromatography and Superdex 75 gel filtration [Kristensen 2016]; HiTrap Q column chromatography and HiTrap heparin column chromatography [Perot 2015]
Application in Homo sapiens: medicine (anti-thrombosis therapy) [Batt 2004, Qiao 2005]; medicine (target of therapy in thrombotic disorders, application of a complementary oliconucleotide antidote to RB006, a aptamer-based inhibitor to factor IXa, return factor IX activity to its baseline levels) [Becker 2009]; medicine (long-acting FIX microspheres are used in hemophilic prophylaxis) [Chang 2011]
Names used in Homo sapiens: activated factor IX [Osterud 1978, Neuenschwander 2004, Kristensen 2016]; FIXa (recombinant coagulation factor IXa, rFIXa) [Sturzebecher 1997]; FIXa [Hopfner 1999, Yang 2003, Rohlena 2003, Rusconi 2002, Panteleev 2004, Yang 2005, Neuenschwander 2004, Batt 2004, Qiao 2005, Yang 2004, Schmidt 2005, Ndonwi 2005, London 2006, Neuenschwander 2006, Yang 2006, Gopalakrishna 2006, Yang 2009, Hartmann 2009, Yang 2010, Wang 2010a, Wang 2010b, Johnson 2010, Wu 2010, Venkateswarlu 2014, Sullenger 2012]; FIXa [Geng 2012, Bloem 2013, Wakabayashi 2013, Neuenschwander 2012, Majumder 2014, Meng 2015, Sakurada 2017, Kitazawa 2018, Perot 2015]; factor IXaAL (variant protein, D47G) [Ahmed 1990]; factor IXaCH (variant protein, R145H) [Ahmed 1990]; factor IXaN (normal protein) [Ahmed 1990]; blood coagulation factor IXa [Neuenschwander 2004]; factor IXa [Batt 2004, Qiao 2005, Yang 2004, Schmidt 2005, Ndonwi 2005, London 2006, Misenheimer 2007, Neuenschwander 2006, Yang 2006, Gopalakrishna 2006, Becker 2009, Gettins 2009, Misenheimer 2010, Yang 2010, Wang 2010a, Wang 2010b, Johnson 2010, Wu 2010, Venkateswarlu 2014, Sullenger 2012, Geng 2012, Bloem 2013, Wakabayashi 2013, Neuenschwander 2012, Majumder 2014]; factor IXabeta [Lu 2004]; circulating factor IXa [Butenas 2004]; human coagulation factor IXa [Butenas 2004]; the enzyme is a member of the serine protease family and shares a high degree of homology with trypsin [Neuenschwander 2006]; activated coagulation factor IX [Scheiflinger 2008, Hartmann 2009]; intrinsic Xase [Yang 2006]; coagulation factor IX [Zoegg 2009, Yang 2009, Hosseini 2010, Cunha 2011]; factor IX [Kim 2009, Chang 2011, Branchini 2013]; FIX [Kim 2009, Hosseini 2010, Chang 2011, Branchini 2013]; coagulation factor IXa [Zögg 2009]; FIXC [Cunha 2011]; factor IXalphabeta [Neuenschwander 2012]; factor XIa [Kristensen 2016]; activated FIX [Perot 2015]
KM (mM) in Homo sapiens: 0.00000311 Factor X chimera enzyme FIXa7omegaloop7EGF2, in the presence of phospholipid vesicles [Yang 2005]; 0.00000864 Factor X chimera enzyme FIX7EGF2, in the presence of phospholipid vesicles [Yang 2005]; 0.0000216 Factor X chimera enzyme FIX7EGF2, in the presence of SFLLRN-activated platelets [Yang 2005]; 0.0000259 Factor X chimera enzyme FIX7omegaloop, in the presence of SFLLRN-activated platelets [Yang 2005]; 0.0000286 Factor X chimera enzyme FIX7omegaloop, in the presence of phospholipid vesicles [Yang 2005]; 0.0000405 Factor X chimera enzyme FIXaN, in the presence of SFLLRN-activated platelets [Yang 2005]; 0.0000502 Factor X chimera enzyme FIXaN, in the presence of phospholipid vesicles [Yang 2005]; 0.0000508 Factor X chimera enzyme FIXa7omegaloop7EGF2, in the presence of SFLLRN-activated platelets [Yang 2005]; 0.3 Factor X FIXa, in the absence of platelet surface [Yang 2005]
kcat (1/s) in Homo sapiens: 0.002 Factor X FIXa, in the absence of platelet surface [Yang 2005]; 3.2 Factor X chimera enzyme FIXaN, in the presence of SFLLRN-activated platelets [Yang 2005]; 3.3 Factor X chimera enzyme FIX7EGF2, in the presence of SFLLRN-activated platelets [Yang 2005]; 3.8 Factor X chimera enzyme FIX7omegaloop, in the presence of SFLLRN-activated platelets [Yang 2005]

Protein in Bos taurus: studied in [Fujikawa 1974, Van Dieijen 1986, Morita 1991, Yang 2013]
Reaction and mechanism in Bos taurus: Selective cleavage of Arg-/-Ile bond in factor X to form factor Xa (free of thrombin activity) [Fujikawa 1974]
Natural substrates and products in Bos taurus: factor X + H2O -> ? (a chymotrypsin homologue, and one of the gamma-carboxyglutamic acid-containing blood coagulation factors. The proenzyme factor IX is activated by factor XIa) [Fujikawa 1974, Van Dieijen 1986, Morita 1991]; factor X + H2O -> ? (gamma-carboxyglutamic acid, Gla-domains of vitamin K-dependent coagulation factors are essential for binding of phospholipid and for the activation raections such as factor X, the interaction of the Gla-domain with metal ions like Ca2+ is essential for its function) [Morita 1991]; Factor X + H2O -> Factor Xa + ? [Yang 2013]
Substrates and products in Bos taurus: factor X + H2O -> factor Xa [Fujikawa 1974, Van Dieijen 1986, Morita 1991]; L-Leu-Gly-L-Arg-4-nitroanilide + H2O -> L-Leu-Gly-L-Arg + 4-nitroaniline (FIXa-specific chromogenic substrate CBS 31.39) [Yang 2013]
Inhibitors (-) in Bos taurus: factor IXa is resistant to inhibition by the plasma inhibitors protein Z-dependent protease inhibitor and tissue factor pathway inhibitor [Yang 2013]
KM in Bos taurus: 0.00008 mM for Factor X (factor IXabeta', 0.1 mg/ml phospholipids, factor VIIIa in activating mixture) [Morita 1991]; 0.00017 mM for Factor X (factor IXabeta', 0.1 mg/ml phospholipids in activating mixture) [Morita 1991]; 0.0006 mM for Factor X (Gla-domainless factor IXabeta', 0.1 mg/ml phospholipids, factor VIIIa in activating mixture) [Morita 1991]; 0.0008 mM for Factor X (Gla-domainless factor IXabeta', 0.1 mg/ml phospholipids in activating mixture) [Morita 1991]; 0.001 mM for Factor X (Gla-domainless factor IXabeta' in activating mixture) [Morita 1991]; 0.0239 mM for Factor X (factor IXabeta' in activating mixture) [Morita 1991]
Source tissue in Bos taurus: blood [Van Dieijen 1986]; blood plasma [Yang 2013]
Subunits in Bos taurus: dimer (1 * 27300 + 1 * 16600, SDS-PAGE) [Fujikawa 1974]
Molecular weight in Bos taurus: 16600 Da (1 * 27300 + 1 * 16600, SDS-PAGE) [Fujikawa 1974]; 27300 Da (1 * 27300 + 1 * 16600, SDS-PAGE) [Fujikawa 1974]; 46500 Da (SDS-PAGE) [Fujikawa 1974]; 44000 Da (SDS-PAGE) [Van Dieijen 1986]; 47000 Da (factor IXabeta', non reducing PAGE) [Morita 1991]; 55000 Da (factor IXaalpha, non reducing PAGE) [Morita 1991]
Storage in Bos taurus: -20°C, 0.05 M imidazole buffer, pH 6.0, 0.2 M NaCl, no loss of activity after several months [Fujikawa 1974]
Purification in Bos taurus: factor IXabeta' [Morita 1991]
Names used in Bos taurus: activated factor IX [Fujikawa 1974]; blood coagulation factor IXa [Morita 1991]; factor IXaalpha [Morita 1991]; factor IXabeta [Morita 1991]; factor IXabeta' (converted from factor IXAalpha by alpha-chymotrypsin in the presence of Ca2+) [Morita 1991]; Gla-domainless factor IXabeta' [Morita 1991]; factor IXa [Yang 2013]; FIXa [Yang 2013]

Protein in Mus musculus: studied in [Yang 2013]
Natural substrates and products in Mus musculus: Factor X + H2O -> Factor Xa + ? [Yang 2013]
Substrates and products in Mus musculus: L-Leu-Gly-L-Arg-4-nitroanilide + H2O -> L-Leu-Gly-L-Arg + 4-nitroaniline (FIXa-specific chromogenic substrate CBS 31.39) [Yang 2013]
Inhibitors (-) in Mus musculus: factor IXa is resistant to inhibition by the plasma inhibitors protein Z-dependent protease inhibitor and tissue factor pathway inhibitor [Yang 2013]
Source tissue in Mus musculus: blood plasma [Yang 2013]
Names used in Mus musculus: factor IXa [Yang 2013]; FIXa [Yang 2013]

References:
[Fujikawa 1974] Fujikawa, K.; Legaz, M.E.; Kato, H.; Davie, E.W. The mechanism of activation of bovine factor IX (Christmas factor) by bovine factor XIa (activated plasma thromboplastin antecedent) (1974), Biochemistry, 13, 4508-4516.
[Van Dieijen 1986] Van Dieijen, G.; Janssen-Claessen, T. Purification of coagulation factors and preparation of reagents for chromogenic substrate assays (1986), Methods Enzym. Anal. , 3rd Ed. (Bergmeyer, H. U. , ed. ), 5, 390-394.
[Osterud 1978] Osterud, B.; Bouma, B.N.; Griffin, J.H. Human blood coagulation factor IX (1978), J. Biol. Chem., 253, 5946-5951.
[Sturzebecher 1997] Sturzebecher, J.; Kopetzki, E.; Bode, W.; Hopfner, K.P. Dramatic enhancement of the catalytic activity of coagulation factor IXa by alcohols (1997), FEBS Lett., 412, 295-300.
[Morita 1991] Morita, T.; Fukudome, K.; Miyata, T.; Iwanaga, S. gamma-Carboxylglutamic acid (Gla)-domainless blood coagulation factor IXa species: preparation and properties (1991), J. Biochem., 110, 990-996.
[Hopfner 1999] Hopfner, K.P.; Lang, A.; Karcher, A.; Sichler, K.; Kopetzki, E.; Barndstetter, H.; Huber, R.; Bode, W.; Engh, R.A. Coagulation factor IXa: the relaxed conformation of Tyr99 blocks substrate binding (1999), Structure Fold. Des., 7, 989-996.
[Ahmed 1990] Ahmed, S.S.; Rawala-Sheikh, R.; Monroe, D.M.; Roberts, H.R.; Walsh, P.N. Comparative platelet binding and kinetic studies with normal and variant factor IXa molecules (1990), J. Biol. Chem., 265, 20907-20911.
[Wilkinson 2002] Wilkinson, F.H.; London, F.S.; Walsh, P.N. Residues 88-109 of factor IXa are important for assembly of the factor X activating complex (2002), J. Biol. Chem., 277, 5725-5733.
[Yang 2003] Yang, L.; Manithody, C.; Olson, S.T.; Rezaie, A.R. Contribution of basic residues of the autolysis loop to the substrate and inhibitor specificity of factor IXa (2003), J. Biol. Chem., 278, 25032-25038.
[Rohlena 2003] Rohlena, J.; Kolkman, J.A.; Boertjes, R.C.; Mertens, K.; Lenting, P.J. Residues Phe342-Asn346 of activated coagulation factor IX contribute to the interaction with low density lipoprotein receptor-related protein (2003), J. Biol. Chem., 278, 9394-9401.
[Rusconi 2002] Rusconi, C.P.; Scardino, E.; Layzer, J.; Pitoc, G.A.; Ortel, T.L.; Monroe, D.; Sullenger, B.A. RNA aptamers as reversible antagonists of coagulation factor IXa (2002), Nature, 419, 90-94.
[Panteleev 2004] Panteleev, M.A.; Saenko, E.L.; Ananyeva, N.M.; Ataullakhanov, F.I. Kinetics of Factor X activation by the membrane-bound complex of Factor IXa and Factor VIIIa (2004), Biochem. J., 381, 779-794.
[Yang 2005] Yang, X.; Walsh, P.N. An ordered sequential mechanism for Factor IX and Factor IXa binding to platelet receptors in the assembly of the Factor X-activating complex (2005), Biochem. J., 390, 157-167.
[Neuenschwander 2004] Neuenschwander, P.F. Exosite occupation by heparin enhances the reactivity of blood coagulation factor IXa (2004), Biochemistry, 43, 2978-2986.
[Batt 2004] Batt, D.G.; Qiao, J.X.; Modi, D.P.; Houghton, G.C.; Pierson, D.A.; Rossi, K.A.; Luettgen, J.M.; Knabb, R.M.; Jadhav, P.K.; Wexler, R.R. 5-Amidinoindoles as dual inhibitors of coagulation factors IXa and Xa (2004), Bioorg. Med. Chem. Lett., 14, 5269-5273.
[Qiao 2005] Qiao, J.X.; Cheng, X.; Modi, D.P.; Rossi, K.A.; Luettgen, J.M.; Knabb, R.M.; Jadhav, P.K.; Wexler, R.R. 5-Amidinobenzo[b]thiophenes as dual inhibitors of factors IXa and Xa (2005), Bioorg. Med. Chem. Lett., 15, 29-35.
[Lu 2004] Lu, G.; Broze, G.J.; Krishnaswamy, S. Formation of factors IXa and Xa by the extrinsic pathway: differential regulation by tissue factor pathway inhibitor and antithrombin III (2004), J. Biol. Chem., 279, 17241-17249.
[Butenas 2004] Butenas, S.; Orfeo, T.; Gissel, M.T.; Brummel, K.E.; Mann, K.G. The significance of circulating factor IXa in blood (2004), J. Biol. Chem., 279, 22875-22882.
[Yang 2004] Yang, X.; Chang, Y.J.; Lin, S.W.; Walsh, P.N. Identification of residues Asn89, Ile90, and Val107 of the factor IXa second epidermal growth factor domain that are essential for the assembly of the factor X-activating complex on activated platelets (2004), J. Biol. Chem., 279, 46400-46405.
[Schmidt 2005] Schmidt, A.E.; Stewart, J.E.; Mathur, A.; Krishnaswamy, S.; Bajaj, S.P. Na+ site in blood coagulation factor IXa: effect on catalysis and factor VIIIa binding (2005), J. Mol. Biol., 350, 78-91.
[Ndonwi 2005] Ndonwi, M.; Broze, G.; Bajaj, S.P. The first epidermal growth factor-like domains of factor Xa and factor IXa are important for the activation of the factor VII-tissue factor complex (2005), J. Thromb. Haemost., 3, 112-118.
[London 2006] London, F.S.; Marcinkiewicz, M.; Walsh, P.N. PAR-1-stimulated factor IXa binding to a small platelet subpopulation requires a pronounced and sustained increase of cytoplasmic calcium (2006), Biochemistry, 45, 7289-7298.
[Misenheimer 2007] Misenheimer, T.M.; Buyue, Y.; Sheehan, J.P. The heparin-binding exosite is critical to allosteric activation of factor IXa in the intrinsic tenase complex: the role of arginine 165 and factor X (2007), Biochemistry, 46, 7886-7895.
[Neuenschwander 2006] Neuenschwander, P.F.; Williamson, S.R.; Nalian, A.; Baker-Deadmond, K.J. Heparin modulates the 99-loop of factor IXa: effects on reactivity with isolated Kunitz-type inhibitor domains (2006), J. Biol. Chem., 281, 23066-23074.
[Scheiflinger 2008] Scheiflinger, F.; Dockal, M.; Rosing, J.; Kerschbaumer, R.J. Enhancement of the enzymatic activity of activated coagulation factor IX by anti-factor IX antibodies (2008), J. Thromb. Haemost., 6, 315-322.
[Yang 2006] Yang, L.; Gopalakrishna, K.; Manithody, C.; Rezaie, A.R. Expression, purification and characterization of factor IX derivatives using a novel vector system (2006), Protein Expr. Purif., 50, 196-202.
[Gopalakrishna 2006] Gopalakrishna, K.; Rezaie, A.R. The influence of sodium ion binding on factor IXa activity (2006), Thromb. Haemost., 95, 936-941.
[Zoegg 2009] Zoegg, T.; Brandstetter, H. Activation mechanisms of coagulation factor IX (2009), Biol. Chem., 390, 391-400.
[Yang 2009] Yang, Y.H.; Chien, D.; Wu, M.; FitzGerald, J.; Grossman, J.M.; Hahn, B.H.; Hwang, K.K.; Chen, P.P. Novel autoantibodies against the activated coagulation factor IX (FIXa) in the antiphospholipid syndrome that interpose the FIXa regulation by antithrombin (2009), J. Immunol., 182, 1674-1680.
[Becker 2009] Becker, R.C.; Oney, S.; Becker, K.C.; Sullenger, B. Antidote-controlled antithrombotic therapy targeting factor IXa and von Willebrand factor (2009), Ann. N. Y. Acad. Sci., 1175, 61-70.
[Gettins 2009] Gettins, P.G.; Olson, S.T. Activation of antithrombin as a factor IXa and Xa inhibitor involves mitigation of repression rather than positive enhancement (2009), FEBS Lett., 583, 3397-3400.
[Kim 2009] Kim, W.H.; Kim, J.S.; Kim, J.S.; Yoon, Y.; Lee, G.M. Effect of Ca2+ and Mg2+ concentration in culture medium on the activation of recombinant factor IX produced in Chinese hamster ovary cells (2009), J. Biotechnol., 142, 275-278.
[Hartmann 2009] Hartmann, R.; Dockal, M.; Kammlander, W.; Panholzer, E.; Nicolaes, G.A.; Fiedler, C.; Rosing, J.; Scheiflinger, F. Factor IX mutants with enhanced catalytic activity (2009), J. Thromb. Haemost., 7, 1656-1662.
[Zögg 2009] Zögg, T.; Brandstetter, H. Structural basis of the cofactor- and substrate-assisted activation of human coagulation factor IXa (2009), Structure, 17, 1669-1678.
[Hosseini 2010] Hosseini, S.; Zomorodipour, A.; Jalal, R.; Sabouni, F.; Ataei, F. A study of the expression of functional human coagulation factor IX in keratinocytes using a nonviral vector regulated by K14 promoter (2010), Appl. Biochem. Biotechnol., 162, 1599-1611.
[Misenheimer 2010] Misenheimer, T.M.; Sheehan, J.P. The regulation of factor IXa by supersulfated low molecular weight heparin (2010), Biochemistry, 49, 9997-10005.
[Yang 2010] Yang, L.; Manithody, C.; Qureshi, S.H.; Rezaie, A.R. Role of the residues of the 39-loop in determining the substrate and inhibitor specificity of factor IXa (2010), J. Biol. Chem., 285, 28488-28495.
[Wang 2010a] Wang, S.; Beck, R.; Blench, T.; Burd, A.; Buxton, S.; Malic, M.; Ayele, T.; Shaikh, S.; Chahwala, S.; Chander, C.; Holland, R.; Merette, S.; Zhao, L.; Blackney, M.; Watts, A. Studies of benzothiophene template as potent factor IXa (FIXa) inhibitors in thrombosis (2010), J. Med. Chem., 53, 1465-1472.
[Wang 2010b] Wang, S.; Beck, R.; Burd, A.; Blench, T.; Marlin, F.; Ayele, T.; Buxton, S.; Dagostin, C.; Malic, M.; Joshi, R.; Barry, J.; Sajad, M.; Cheung, C.; Shaikh, S.; Chahwala, S.; Chander, C.; Baumgartner, C.; Holthoff, H.P.; Murray, E.; Blackney, M.; Giddings, A. Structure based drug design: development of potent and selective factor IXa (FIXa) inhibitors (2010), J. Med. Chem., 53, 1473-1482.
[Chang 2011] Chang, L.; Yang, C.; Chua, A.; Lin, Y.; Lai, S. Sustained release of transgenic human factor IX: Preparation, characterization, and in vivo efficacy (2011), Mol. Pharm., 8, 1767-1774.
[Johnson 2010] Johnson, D.J.; Langdown, J.; Huntington, J.A. Molecular basis of factor IXa recognition by heparin-activated antithrombin revealed by a 1.7-A structure of the ternary complex (2010), Proc. Natl. Acad. Sci. USA, 107, 645-650.
[Wu 2010] Wu, H.; Xu, X.; Zhang, L.; Shen, D.; Peng, L.; Zhang, Y.; Song, J. Mg(II)-induced binding of factor IX-binding protein from the venom of Agkistrodon Halys Pallas with factor Xa (2010), Toxicon, 55, 1358-1364.
[Cunha 2011] Cunha, N.; Murad, A.; Ramos, G.; Maranhao, A.; Brígido, M.; Araujo, A.; Lacorte, C.; Aragao, F.; Covas, D.; Fontes, A.; Souza, G.; Vianna, G.; Rech, E. Accumulation of functional recombinant human coagulation factor IX in transgenic soybean seeds (2011), Transgenic Res., 20, 841-855.
[Venkateswarlu 2014] Venkateswarlu, D. Structural insights into the interaction of blood coagulation co-factor VIIIa with factor IXa: a computational protein-protein docking and molecular dynamics refinement study (2014), Biochem. Biophys. Res. Commun., 452, 408-414.
[Branchini 2013] Branchini, A.; Campioni, M.; Mazzucconi, M.; Biondo, F.; Mari, R.; Bicocchi, M.; Bernardi, F.; Pinotti, M. Replacement of the Y450 (c234) phenyl ring in the carboxyl-terminal region of coagulation factor IX causes pleiotropic effects on secretion and enzyme activity (2013), FEBS Lett., 587, 3249-3253.
[Sullenger 2012] Sullenger, B.; Woodruff, R.; Monroe, D.M. Potent anticoagulant aptamer directed against factor IXa blocks macromolecular substrate interaction (2012), J. Biol. Chem., 287, 12779-12786.
[Geng 2012] Geng, Y.; Verhamme, I.M.; Messer, A.; Sun, M.F.; Smith, S.B.; Bajaj, S.P.; Gailani, D. A sequential mechanism for exosite-mediated factor IX activation by factor XIa (2012), J. Biol. Chem., 287, 38200-38209.
[Yang 2013] Yang, L.; Rezaie, A.R. Residues of the 39-loop restrict the plasma inhibitor specificity of factor IXa (2013), J. Biol. Chem., 288, 12692-12698.
[Bloem 2013] Bloem, E.; Meems, H.; van den Biggelaar, M.; Mertens, K.; Meijer, A.B. A3 domain region 1803-1818 contributes to the stability of activated factor VIII and includes a binding site for activated factor IX (2013), J. Biol. Chem., 288, 26105-26111.
[Wakabayashi 2013] Wakabayashi, H.; Fay, P.J. Replacing the factor VIII C1 domain with a second C2 domain reduces factor VIII stability and affinity for factor IXa (2013), J. Biol. Chem., 288, 31289-31297.
[Neuenschwander 2012] Neuenschwander, P.F.; Deadmond, K.J.; Zepeda, K.; Rutland, J. Correlation of factor IXa subsite modulations with effects on substrate discrimination (2012), J. Thromb. Haemost., 10, 382-389.
[Majumder 2014] Majumder, R.; Koklic, T.; Sengupta, T.; Cole, D.; Chattopadhyay, R.; Biswas, S.; Monroe, D.; Lentz, B.R. Soluble phosphatidylserine binds to two sites on human factor IXa in a Ca2+ dependent fashion to specifically regulate structure and activity (2014), PLoS ONE, 9, e100006.
[Kristensen 2016] Kristensen, L.H.; Olsen, O.H.; Blouse, G.E.; Brandstetter, H. Releasing the brakes in coagulation factor IXa by co-operative maturation of the substrate-binding site (2016), Biochem. J., 473, 2395-2411 .
[Meng 2015] Meng, D.; Andre, P.; Bateman, T.J.; Berger, R.; Chen, Y.H.; Desai, K.; Dewnani, S.; Ellsworth, K.; Feng, D.; Geissler, W.M.; Guo, L.; Hruza, A.; Jian, T.; Li, H.; Metzger, J.; Parker, D.L.; Reichert, P.; Sherer, E.C.; Smith, C.J.; Sonatore, L.M.; Tschirret-Guth, R.; Wu, J.; Xu, J.; Zhang, T.; Campeau, L.C.; Orr, Development of a novel tricyclic class of potent and selective FIXa inhibitors (2015), Bioorg. Med. Chem. Lett., 25, 5437-5443 .
[Sakurada 2017] Sakurada, I.; Endo, T.; Hikita, K.; Hirabayashi, T.; Hosaka, Y.; Kato, Y.; Maeda, Y.; Matsumoto, S.; Mizuno, T.; Nagasue, H.; Nishimura, T.; Shimada, S.; Shinozaki, M.; Taguchi, K.; Takeuchi, K.; Yokoyama, T.; Hruza, A.; Reichert, P.; Zhang, T.; Wood, H.B.; Nakao, K.; Furusako, S. Discovery of novel aminobenzisoxazole derivatives as orally available factor IXa inhibitors (2017), Bioorg. Med. Chem. Lett., 27, 2622-2628 .
[Kitazawa 2018] Kitazawa, T.; Shima, M. Emicizumab, a humanized bispecific antibody to coagulation factors IXa and X with a factor VIIIa-cofactor activity (2018), Int. J. Hematol., 111, 20-30 .
[Perot 2015] Perot, E.; Enjolras, N.; Le Quellec, S.; Indalecio, A.; Girard, J.; Negrier, C.; Dargaud, Y. Expression and characterization of a novel human recombinant factor IX molecule with enhanced in vitro and in vivo clotting activity (2015), Thromb. Res., 135, 1017-1024 .